Organism: Homo sapiens
Source: DGIdb, category

Members (175):
- AHR, AHRR, ALOXE3, ANKRD11, ANKRD12, AR, ARID2, ARNT, ARR3, ASXL1, ATAD2, ATXN7L3, BAZ1A, BMAL1, BMAL2, BRD8, BTG1, CALCOCO1, CALR, CASP8AP2, CCAR1, CCDC62, CD5L, CHD9, CLOCK, CNOT1, CRY1, CRY2, CRYM, CXADR, DCAF6, DDRGK1, DDX54, EID3, ENY2, ESR1, ESR2, ESRRA, ESRRB, ESRRG, EZH2, FABP5, FLII, GADD45GIP1, GPS2, HELZ2, HNF4A, HNF4G, HR, IFI27
- ITGB3BP, JAZF1, KANK2, KDM5A, KMT2C, KPNA1, KPNA2, KPNA3, KPNA4, KPNA5, KPNA6, LCOR, LCORL, LRIF1, MAP2K1, MED13, MED20, MED24, MR1, NCOA1, NCOA2, NCOA3, NCOA4, NCOA5, NCOA6, NCOA7, NCOR1, NCOR1P1, NCOR2, NKX3-1, NPAS2, NR0B1, NR0B2, NR1D1, NR1D2, NR1H2, NR1H3, NR1H4, NR1I2, NR1I3, NR2C1, NR2C2, NR2C2AP, NR2E1, NR2E3, NR2F1, NR2F2, NR2F6, NR3C1, NR3C2
- NR4A1, NR4A2, NR4A3, NR5A1, NR5A2, NR6A1, NRBF2, NRBP1, NRBP2, NRIP1, NRIP2, NRIP3, NSD1, P2RX7, PELP1, PER1, PER2, PER3, PGR, PLAAT4, PNRC1, PNRC2, PPARA, PPARD, PPARG, PPARGC1A, PPARGC1B, PPP5C, PRICKLE1, PSMC3IP, PUS1, RARA, RARB, RARG, RBM14, RBM23, RBM39, RORA, RORB, RORC, RXRA, RXRB, RXRG, SETD6, SF1, SLC30A9, SLIRP, SMARCD1, SMARCD3, SPG7
- SRA1, SREBF1, SS18, STAT3, TAAR5, TAS1R2, TBL1X, TBL1XR1, TBL1Y, TGFB1I1, THRA, THRB, TMEM37, TRA, TRB, TRIM24, TRIM68, TRIP4, UFL1, UFM1, UFSP2, USP22, VDR, WNT4, ZDHHC21

Category: NUCLEAR HORMONE RECEPTOR